Alprostadil
Jaculus orientalis, Comparative Toxicogenomics Database, MeSH D000527

Effects on cell and tissue processes:
- Alprostadil inhibits the reaction [ADA results in increased lipid catabolic process], in Adipocytes (PMID 7910434)
